TTYH1 (Homo sapiens): relations recorded in Comparative Toxicogenomics Database
This database curates links between chemicals and genes. Its gene-to-gene pairs are inferred by rule, often only because both genes are linked to the same chemical, so the cited papers may not show a direct effect.

TTYH1 has its expression controlled by FGF2 [PMID 37664457]; NOG [PMID 27188386].
TTYH1 is affected by Aflatoxin B2 alpha [PMID 30157460]; acrylamide [PMID 28959563, 32763439]; all-trans-retinoic acid [PMID 21934132]; amosite asbestos [PMID 29626692]; aristolochic acid A [PMID 33212167]; benzo[a]pyrene [PMID 22316170, 30157460]; benzo[e]pyrene [PMID 30157460]; bis(2-ethylhexyl) phthalate [PMID 31163220]; bisphenol A [PMID 31601247]; calcitriol [PMID 27107558]; crocidolite asbestos [PMID 29626692]; cytarabine [PMID 21198554]; dorsomorphin [PMID 27188386]; fulvestrant [PMID 31601247]; methapyrilene [PMID 30157460]; methylmercury chloride [PMID 28001369]; nickel atom [PMID 25583101]; p-chloromercuribenzoic acid [PMID 26272509, 27188386]; phenylmercury acetate [PMID 26272509, 27188386]; trichostatin A [PMID 24935251, 26272509, 27188386]; valproic acid [PMID 23179753, 24383497, 26272509, 27188386, 28001369, 29154799]; vorinostat [PMID 26272509, 27188386].